MNXR112724: (2R)-ethylmalonyl-CoA CoA-carbonylmutase

Reaction: (2S)-methylsuccinyl-CoA (MNXM1105876) = (2R)-ethylmalonyl-CoA (MNXM91032)
Mass and charge balanced.
Compounds:
- (2S)-methylsuccinyl-CoA (MNXM1105876; chebi:84866), C26H37N7O19P3S, charge -5, SMILES C[C@@H](CC(=O)[O-])C(=O)SCCNC(=O)CCNC(=O)[C@H](O)C(C)(C)COP(=O)([O-])OP(=O)([O-])OC[C@H]1O[C@@H](N2C=NC3=C2N=CN=C3N)[C@H](O)[C@@H]1OP(=O)([O-])[O-]
- (2R)-ethylmalonyl-CoA (MNXM91032; chebi:85316), C26H37N7O19P3S, charge -5, SMILES CC[C@H](C(=O)[O-])C(=O)SCCNC(=O)CCNC(=O)[C@H](O)C(C)(C)COP(=O)([O-])OP(=O)([O-])OC[C@H]1O[C@@H](N2C=NC3=C2N=CN=C3N)[C@H](O)[C@@H]1OP(=O)([O-])[O-]
EC numbers: 5.4.99.63 (ethylmalonyl-CoA mutase)

The same reaction in each source database:
- KEGG R09292 ((2R)-ethylmalonyl-CoA CoA-carbonylmutase): (2R)-Ethylmalonyl-CoA <=> (2S)-Methylsuccinyl-CoA
- MetaCyc RXN-8958: (2R)-ethylmalonyl-CoA => (2S)-methylsuccinyl-CoA
- Rhea 45576: (2R)-ethylmalonyl-CoA = (2S)-methylsuccinyl-CoA
- ModelSEED rxn16151 ((2R)-ethylmalonyl-CoA CoA-carbonylmutase; R09292): (2R)-Ethylmalonyl-CoA = (2S)-Methylsuccinyl-CoA
